Pathway: glycerophospholipid metabolism
Organism: Brevibacillus brevis (strain 47 / JCM 6285 / NBRC 100599)

Class: Membrane lipid metabolism

Member: Heptaprenylglyceryl phosphate synthase, gene pcrB (BBR47_06700), UniProt C0Z4C0, EC 2.5.1.n9
  sn-glycerol 1-phosphate + all-trans-heptaprenyl diphosphate = 3-heptaprenyl-sn-glycero-1-phosphate + diphosphate [RHEA:33495]
  Cofactors: Mg(2+)
  Function: Prenyltransferase that catalyzes in vivo the transfer of the heptaprenyl moiety of heptaprenyl pyrophosphate (HepPP; 35 carbon atoms) to the C3 hydroxyl of sn-glycerol-1-phosphate (G1P), producing heptaprenylglyceryl phosphate (HepGP). This reaction is an ether-bond-formation step in the biosynthesis of archaea-type G1P-based membrane lipids found in Bacillales.
  Evidence for the pathway: by sequence model
